An enzyme class
Reactions measured:
- 2 O2 + Dihomomethionine <-> 3 H2O + CO2 + 5-Methylthiopentanaldoxime
- 2 O2 + Trihomomethionine <-> 3 H2O + CO2 + 6-Methylthiohexanaldoxime
- 2 O2 + Tetrahomomethionine <-> 3 H2O + CO2 + 7-Methylthioheptanaldoxime
- 2 O2 + Pentahomomethionine <-> 3 H2O + CO2 + 8-Methylthiooctanaldoxime
- 2 O2 + Hexahomomethionine <-> 3 H2O + CO2 + 9-Methylthiononanaldoxime

EC 1.14.14.42, homomethionine N-monooxygenase (SABIO-RK enzyme)
Class: Oxidoreductases > Acting on paired donors with incorporation of molecular oxygen > With reduced flavin or flavoprotein as one donor, and incorporation of one atom of oxygen